(2E)-Octenoyl-CoA (cpd03130) in ModelSEED biochemistry

formula C29H44N7O17P3S, charge -4, mass 888.0; SMILES CCCCC/C=C/C(=O)SCCNC(=O)CCNC(=O)[C@H](O)C(C)(C)COP(=O)([O-])OP(=O)([O-])OC[C@H]1O[C@@H](n2cnc3c(N)ncnc32)[C@H](O)[C@@H]1OP(=O)([O-])[O-]; InChIKey CPSDNAXXKWVYIY-NTLMCJQISA-J

Synonyms: (2E)-oct-2-enoyl-CoA; (2E)-octenoyl-CoA(4-); (2E)-octenoyl-coenzyme A(4-); 3'-phosphoadenosine 5'-{3-[(3R)-3-hydroxy-2,2-dimethyl-4-({3-[(2-{[(2E)-oct-2-enoyl]sulfanyl}ethyl)amino]-3-oxopropyl}amino)-4-oxobutyl] dihydrogen diphosphate}; trans-2-octenoyl-coenzyme A; trans-oct-2-enoyl-CoA; trans-2,3-didehydroacyl-CoA (C8)(4-); trans-2-octenoyl-coenzyme A(4-)

KEGG C05276; MetaCyc CPD0-2108; ChEBI 62242; BiGG oc2coa

Formed in:
- (S)-Hydroxyoctanoyl-CoA <=> H2O + (2E)-Octenoyl-CoA (rxn03247, EC 4.2.1.17, 4.2.1.74)
- O2 + Octanoyl-CoA => H2O2 + (2E)-Octenoyl-CoA (rxn19050, EC 1.3.3.6)
- (2E)-Octenoyl-CoA [inside] <=> (2E)-Octenoyl-CoA [outside] (rxn31583)
- (R)-3-Hydroxycapryloyl-CoA <=> H2O + (2E)-Octenoyl-CoA (rxn42868)
- (3Z)-oct-3-enoyl-CoA <=> (2E)-Octenoyl-CoA (rxn43163)
- Octanoyl-CoA + ETF-Oxidized <=> (2E)-Octenoyl-CoA + ETF-Reduced (rxn43820)
- H+ + Octanoyl-CoA + oxidized [electron-transfer flavoprotein] <=> (2E)-Octenoyl-CoA + Reduced electron-transferring flavoprotein (rxn52568)
- (3E)-octenoyl-CoA <=> (2E)-Octenoyl-CoA (rxn52846)
- NADP + hexylmalonyl-CoA <=> NADPH + CO2 + (2E)-Octenoyl-CoA (rxn57215)
Consumed in:
- NADPH + H+ + (2E)-Octenoyl-CoA => NADP + Octanoyl-CoA (rxn02678, EC 1.3.1.38, 1.3.1.8)
- FADH2 + (2E)-Octenoyl-CoA => FAD + Octanoyl-CoA (rxn02679, EC 1.3.3.6, 1.3.99.-)
- NADH + H+ + (2E)-Octenoyl-CoA => NAD + Octanoyl-CoA (rxn10011)
- H2O + NAD + (2E)-Octenoyl-CoA <=> NADH + H+ + 3-Oxooctanoyl-CoA (rxn23095)
- (2E)-Octenoyl-CoA + N4-hydroxy-1-aminopropane <=> CoA + N3-oct-2-enoyl-N3-hydroxy-1,3-diaminopropane (rxn46661)
- H2O + (2E)-Octenoyl-CoA <=> 3-hydroxyoctanoyl-CoA (rxn52262)